Regulator: NEUROG3
Type: protein
Organism: Homo sapiens
Identifier: Q9Y4Z2
Protein name: Neurogenin-3

Targets:
1. NEUROG3 increases the expression of INSM1 by transcriptional regulation (indirect). PMID 17300785
2. NEUROG3 increases the expression of NEUROD1 by transcriptional regulation (indirect). PMID 19028584
3. NEUROG3 increases the expression of NEUROG1 by transcriptional regulation (indirect). PMID 19028584
4. NEUROG3 increases the expression of NHLH1 by transcriptional regulation (indirect). PMID 19028584
5. NEUROG3 represses the expression of ASH1L by transcriptional regulation (indirect). PMID 19028584
6. NEUROG3 represses the expression of NEUROD4 by transcriptional regulation (indirect). PMID 19028584
7. NEUROG3 represses the expression of NEUROG2 by transcriptional regulation (indirect). PMID 19028584
8. NEUROG3 represses the expression of VSX2 by transcriptional regulation (indirect). PMID 19028584